Automatic matches of the figure's words to Homo sapiens gene names (unchecked): ACHE, ACE2, CRHBP, HSR, CAT, ZFP37, MSRA, ZFP62

Caption: General outline of heat stress in Apis mellifera showing related genes. One stressor, like heat, triggers the heat shock response (HSR) when proteins denaturation occurs. The HSR starts with the activation of Heat shock Factor (HSF), a transcription factor that induces the expression of heat shock (HS) genes. These genes encode various chaperones (HSP90, HSP70, HSP60 or chaperonines, HSP40 and small HSPs), which assist in refolding denatured proteins. Specially HSP40 (DnaJ) also regulates the expression of many antioxidant and HS genes. Stressors typically generate ROS, whose levels are controlled by antioxidant enzymes (AO). The genes encoding these enzymes can be activated by the presence of ROS, the action of DnaJ proteins (HSP40), the Nuclear Factor-Y (NF-Y), and Serine Proteases (SPs). Black, purple and yellow stars indicate alternative splicing (AS), involvement in immune pathways, and relationship with antioxidant metabolism, respectively
Paper: Climate change-induced stress in the honey bee Apis mellifera L.- a genetic review. Soledad Sagastume, et al. Front Physiol. 2025;16(NA). PMC12484183, F3
Pathway figure: General outline of heat stress in Apis mellifera showing related genes
